Relations of Homo sapiens GAD1 in PathBank, through Pathway Commons
The pairs below are inferred automatically from reactions and complexes. Any citations are for those, not for the pair itself.

GAD1 catalyses a step that follows the step catalysed by EPRS1; FTCD [PMID 1924293, 7901203, 8088791, 10673368, 10773664, 12815595 and 3 more]; GGT1 [PMID 9080, 19463, 2573352, 8813074, 14691540, 16759710 and 5 more]; GOT1 [PMID 1924293, 2225456, 2241899, 3346220, 6930651, 7113743 and 9 more]; PAICS; PFAS [PMID 8110788, 10673368, 14691540, 16759710, 17767149, 18388293]; TAT [PMID 6128088, 7999802, 10673368, 14691540, 16602095, 16640556 and 3 more].
GAD1 catalyses a step that precedes the step catalysed by BAAT [PMID 10884298, 11980911]; CARNS1 [PMID 10673368, 20097752].